CIAO1: innate immunity interactions
Curated in InnateDB. Organism: Homo sapiens.

Phosphorylation of CIAO1 by SRPK1 (phosphorylation reaction; SRPK1 as enzyme, CIAO1 as enzyme target). protein kinase assay, PMID 23602568